9-cis-beta-carotene (cpd30771) in ModelSEED biochemistry

formula C40H56, charge 0, mass 536.882; SMILES CC1=C(/C=C/C(C)=C\C=C\C(C)=C\C=C\C=C(C)\C=C\C=C(C)\C=C\C2=C(C)CCCC2(C)C)C(C)(C)CCC1; InChIKey OENHQHLEOONYIE-BVZAMQQESA-N

Synonyms: (9Z)-beta-carotene; 9-cis-beta,beta-carotene; neo-beta-carotene U

KEGG C20484; MetaCyc CPD-14646; ChEBI 67188

Formed in:
- beta-Carotene <=> 9-cis-beta-carotene (rxn37739, EC 5.2.1.-, 5.2.1.14)
Consumed in:
- O2 + 9-cis-beta-carotene => beta-Ionone + 9-cis-10'-apo-beta-carotenal (rxn37740, EC 1.13.11.-, 1.13.11.68)